Organism: Vibrio campbellii (strain ATCC BAA-1116)

Sub-pathway: D-ribose 5-phosphate from D-ribulose 5-phosphate (non-oxidative stage)
Step 1 of 1: Ribose-5-phosphate isomerase A, gene rpiA (VIBHAR_03555), UniProt A7MTQ9, EC 5.3.1.6
  aldehydo-D-ribose 5-phosphate = D-ribulose 5-phosphate [RHEA:14657]
  Evidence for the pathway: by sequence model

Sub-pathway: D-glyceraldehyde 3-phosphate and beta-D-fructose 6-phosphate from D-ribose 5-phosphate and D-xylulose 5-phosphate (non-oxidative stage)
Step 2 of 3: Transaldolase, gene tal (VIBHAR_06256), UniProt A7N1Z7, EC 2.2.1.2
  D-sedoheptulose 7-phosphate + D-glyceraldehyde 3-phosphate = D-erythrose 4-phosphate + beta-D-fructose 6-phosphate [RHEA:17053]
  Location: Cytoplasm
  Evidence for the pathway: by sequence model

Pathway: pentose phosphate pathway (carbohydrate degradation) in Vibrio campbellii (strain ATCC BAA-1116).
